IMP biosynthesis via de novo pathway in Bacillus cereus (strain ATCC 10987 / NRS 248)

Class: Purine metabolism

Sub-pathway: 5-amino-1-(5-phospho-D-ribosyl)imidazole from N(2)-formyl-N(1)-(5-phospho-D-ribosyl)glycinamide
Step 1 of 2: Phosphoribosylformylglycinamidine synthase subunit PurL, gene purL (BCE_0323), UniProt Q73EN5, EC 6.3.5.3
  N(2)-formyl-N(1)-(5-phospho-beta-D-ribosyl)glycinamide + L-glutamine + ATP + H2O = 2-formamido-N(1)-(5-O-phospho-beta-D-ribosyl)acetamidine + L-glutamate + ADP + phosphate + H(+) [RHEA:17129]
  Location: Cytoplasm
  Function: Part of the phosphoribosylformylglycinamidine synthase complex involved in the purines biosynthetic pathway. Catalyzes the ATP-dependent conversion of formylglycinamide ribonucleotide (FGAR) and glutamine to yield formylglycinamidine ribonucleotide (FGAM) and glutamate. The FGAM synthase complex is composed of three subunits. PurQ produces an ammonia molecule by converting glutamine to glutamate. PurL transfers the ammonia molecule to FGAR to form FGAM in an ATP-dependent manner. PurS interacts with PurQ and PurL and is thought to assist in the transfer of the ammonia molecule from PurQ to PurL.
  Evidence for the pathway: by sequence model
Step 1 of 2: Phosphoribosylformylglycinamidine synthase subunit PurQ, gene purQ (BCE_0322), UniProt Q73EN6, EC 6.3.5.3, 3.5.1.2
  N(2)-formyl-N(1)-(5-phospho-beta-D-ribosyl)glycinamide + L-glutamine + ATP + H2O = 2-formamido-N(1)-(5-O-phospho-beta-D-ribosyl)acetamidine + L-glutamate + ADP + phosphate + H(+) [RHEA:17129]
  L-glutamine + H2O = L-glutamate + NH4(+) [RHEA:15889]
  Location: Cytoplasm
  Function: Part of the phosphoribosylformylglycinamidine synthase complex involved in the purines biosynthetic pathway. Catalyzes the ATP-dependent conversion of formylglycinamide ribonucleotide (FGAR) and glutamine to yield formylglycinamidine ribonucleotide (FGAM) and glutamate. The FGAM synthase complex is composed of three subunits. PurQ produces an ammonia molecule by converting glutamine to glutamate. PurL transfers the ammonia molecule to FGAR to form FGAM in an ATP-dependent manner. PurS interacts with PurQ and PurL and is thought to assist in the transfer of the ammonia molecule from PurQ to PurL.
  Evidence for the pathway: by sequence model
Step 2 of 2: Phosphoribosylformylglycinamidine cyclo-ligase, gene purM (BCE_0325), UniProt Q73EN3, EC 6.3.3.1
  2-formamido-N(1)-(5-O-phospho-beta-D-ribosyl)acetamidine + ATP = 5-amino-1-(5-phospho-beta-D-ribosyl)imidazole + ADP + phosphate + H(+) [RHEA:23032]
  Location: Cytoplasm
  Evidence for the pathway: by sequence model

Sub-pathway: 5-amino-1-(5-phospho-D-ribosyl)imidazole-4-carboxamide from 5-amino-1-(5-phospho-D-ribosyl)imidazole-4-carboxylate
Step 1 of 2: Phosphoribosylaminoimidazole-succinocarboxamide synthase, gene purC (BCE_0320), UniProt Q73EN8, EC 6.3.2.6
  5-amino-1-(5-phospho-D-ribosyl)imidazole-4-carboxylate + L-aspartate + ATP = (2S)-2-[5-amino-1-(5-phospho-beta-D-ribosyl)imidazole-4-carboxamido]succinate + ADP + phosphate + 2 H(+) [RHEA:22628]
  Evidence for the pathway: by sequence model

Sub-pathway: 5-formamido-1-(5-phospho-D-ribosyl)imidazole-4-carboxamide from 5-amino-1-(5-phospho-D-ribosyl)imidazole-4-carboxamide (10-formyl THF route)
Step 1 of 1: Bifunctional purine biosynthesis protein PurH, gene purH (BCE_0327), UniProt Q73EN1, EC 2.1.2.3, 3.5.4.10
  (6R)-10-formyltetrahydrofolate + 5-amino-1-(5-phospho-beta-D-ribosyl)imidazole-4-carboxamide = 5-formamido-1-(5-phospho-D-ribosyl)imidazole-4-carboxamide + (6S)-5,6,7,8-tetrahydrofolate [RHEA:22192]
  IMP + H2O = 5-formamido-1-(5-phospho-D-ribosyl)imidazole-4-carboxamide [RHEA:18445]
  Evidence for the pathway: by sequence model

Sub-pathway: IMP from 5-formamido-1-(5-phospho-D-ribosyl)imidazole-4-carboxamide
Step 1 of 1: Bifunctional purine biosynthesis protein PurH, gene purH (BCE_0327), UniProt Q73EN1, EC 2.1.2.3, 3.5.4.10
  (6R)-10-formyltetrahydrofolate + 5-amino-1-(5-phospho-beta-D-ribosyl)imidazole-4-carboxamide = 5-formamido-1-(5-phospho-D-ribosyl)imidazole-4-carboxamide + (6S)-5,6,7,8-tetrahydrofolate [RHEA:22192]
  IMP + H2O = 5-formamido-1-(5-phospho-D-ribosyl)imidazole-4-carboxamide [RHEA:18445]
  Evidence for the pathway: by sequence model
